(25R)-3alpha,7alpha,12alpha-trihydroxy-5beta-cholestan-26-oyl-CoA(4-) (Homo sapiens): relations recorded in Recon X
The pairs below are inferred automatically from reactions and complexes. Any citations are for those, not for the pair itself.

(25R)-3alpha,7alpha,12alpha-trihydroxy-5beta-cholestan-26-oyl-CoA(4-) is produced from 3alpha,7alpha,12alpha-trihydroxy-5beta-cholestan-26-oic acid; coenzyme A(4-).
(25R)-3alpha,7alpha,12alpha-trihydroxy-5beta-cholestan-26-oyl-CoA(4-) is used to produce (25S)-3alpha,7alpha,12alpha-trihydroxy-5beta-cholestanoyl-CoA; 3alpha,7alpha,12alpha-trihydroxy-5beta-cholest-24-en-26-oyl-CoA [PMID 8943006, 11356170]; hydrogen peroxide [PMID 8943006, 11356170].